Anti-inflammatory effects of millet bran derived-bound polyphenols in LPS-induced HT-29 cell via ROS/miR-149/Akt/NFKB signaling pathway
Anti-inflammatory effects of millet bran derived-bound polyphenols in LPS-induced HT-29 cell via ROS/miR-149/Akt/NF-κB signaling pathway. Jiangying Shi, et al. Oncotarget. 2017 Sep 26;8(43):74582-74594. PMC5650364, F7

LPS directly promoted the TLR4 activation, triggering its inflammatory pathways. BPIS treatment promoted the ROS accumulation, and led to the increase of miR-149 expression. Further, miR-149 directly targeted the 3′-UTR of Akt to block NF-kB nuclear translocation, and then attenuated expression of pro-inflammatory factors (IL-1β, IL-8 and IL-6) in LPS-induced HT-29 cells.

Possible Homo sapiens genes, matched automatically to the figure's text: IL6, IL10, AKT3, CXCL8, AKT2, AKT1, TLR4, IRF6, NFKB1
